MNXR199844: L-proline--[L-prolyl-carrier protein] ligase

Reaction: L-proline (MNXM114) + a holo-[CloN5 prolyl-carrier protein] (MNXM1562798) + ATP (MNXM3) = diphosphate (MNXM11) + L-prolyl-[CloN5 prolyl-carrier protein] (MNXM1562946) + AMP (MNXM728294)
Mass and charge balanced.
Compounds:
- L-proline (MNXM114; chebi:60039), C5H9NO2, charge 0, SMILES O=C([O-])[C@@H]1CCC[NH2+]1
- a holo-[CloN5 prolyl-carrier protein] (MNXM1562798; metacycM:CloN5), C14H25N3O8PS*2, charge -1, SMILES [*]N[C@@H](COP(=O)([O-])OCC(C)(C)[C@@H](O)C(=O)NCCC(=O)NCCS)C([*])=O
- ATP (MNXM3; chebi:30616), C10H12N5O13P3, charge -4, SMILES NC1=NC=NC2=C1N=CN2[C@@H]1O[C@H](COP(=O)([O-])OP(=O)([O-])OP(=O)([O-])[O-])[C@@H](O)[C@H]1O
- diphosphate (MNXM11; chebi:33019), HO7P2, charge -3, SMILES [H]OP(=O)([O-])OP(=O)([O-])[O-]
- L-prolyl-[CloN5 prolyl-carrier protein] (MNXM1562946; metacycM:L-Prolyl-CloN5), C19H33N4O9PS*2, charge 0, SMILES [*]N[C@@H](COP(=O)([O-])OCC(C)(C)[C@@H](O)C(=O)NCCC(=O)NCCSC(=O)[C@@H]1CCC[NH2+]1)C([*])=O
- AMP (MNXM728294; chebi:456215), C10H12N5O7P, charge -2, SMILES NC1=NC=NC2=C1N=CN2[C@@H]1O[C@H](COP(=O)([O-])[O-])[C@@H](O)[C@H]1O
EC numbers: 6.2.1.53 (L-proline--[L-prolyl-carrier protein] ligase)

The same reaction in each source database:
- MetaCyc RXN-23156: L-proline + a holo-[CloN5 prolyl-carrier protein] + ATP => L-prolyl-[CloN5 prolyl-carrier protein] + AMP + diphosphate
